GREM1 expression is associated with genes involved in collagen formation and extracellular matrix (ECM) organization
GREM1 is associated with metastasis and predicts poor prognosis in ER-negative breast cancer patients. Ulrike Neckmann, et al. Cell Commun Signal. 2019;17:140. PMC6836336, F3

GREM1 expression is associated with genes involved in collagen formation and extracellular matrix (ECM) organization. Co-expression analysis was done on RNA-seq data from 421 breast cancer cases downloaded from the TCGA (study by Ciriello et al., Cell, 2015) using Pearson correlation coefficient. (a) Depicts the 50-top scoring genes in an ego-centric network and (b) shows the results of the gene enrichment analysis of these genes using the Reactome pathway database

Automatic matches of the figure's words to Homo sapiens gene names (unchecked): BMP1, SRPX2, PRRX1, CTSK, ADAM12, ADAMTS12, POSTN, TAGLN, LUM, NOX4, FGF1, TNFAIP6, INHBA, MSRB3, MMP2, THBS2, ANGPTL2, GLT8D2, FN1, DPYSL3, FAP, LOX, CTHRC1, PDPN, SPARC, P4HA3, AEBP1, GLIS3, ADAMTS2, SGIP1, VCAN, FOXF2, RARRES2, FBN1, MMP14, LOXL2
Automatic matches of the figure's words to Mus musculus gene names (unchecked): Bmp1, Srpx2, Prrx1, Ctsk, Adam12, Adamts12, Postn, Tagln, Lum, Nox4, Fgf1, Tnfaip6, Inhba, Msrb3, Mmp2, Thbs2, Angptl2, Glt8d2, Fn1, Dpysl3, Fap, Lox, Cthrc1, Pdpn, Sparc, P4ha3, Aebp1, Glis3, Adamts2, Sgip1, Vcan, Foxf2, Rarres2, Fbn1, Mmp14, Loxl2
